KCNIP4 (Homo sapiens): relations recorded in Comparative Toxicogenomics Database
Pathway Commons computed the links between genes from records about chemicals. Many just mean that two genes share a chemical or a treatment in the cited papers.

KCNIP4 has its expression controlled by NOG [PMID 27188386].
KCNIP4 is affected by 5-aza-2'-deoxycytidine [PMID 21856257]; Aflatoxin B2 alpha [PMID 30157460]; Arsenic Trioxide [PMID 26705709]; CGP 52608 [PMID 28238834]; Copper [PMID 20971185]; aflatoxin B1 [PMID 27153756]; all-trans-retinoic acid [PMID 21934132]; benzo[a]pyrene [PMID 22316170, 27901495, 30157460]; benzo[e]pyrene [PMID 30157460]; bisphenol A [PMID 28505145, 31601247]; bisphenol F [PMID 31601247]; butanal [PMID 26079696]; cisplatin [PMID 27392435]; copper(II) sulfate [PMID 19549813]; cyclosporin A [PMID 27989131]; dorsomorphin [PMID 27188386]; doxorubicin [PMID 29803840]; ethylparaben [PMID 37690743]; fulvestrant [PMID 31601247]; lead(0) [PMID 28903495]; methapyrilene [PMID 30157460]; phenylmercury acetate [PMID 27188386]; rotenone [PMID 29955902]; sodium arsenite [PMID 28589171, 34032870]; valproic acid [PMID 23179753, 27188386].
KCNIP4 is affected by zoledronic acid [PMID 24714768].
KCNIP4 is in a complex with RORA.